Organism: Homo sapiens

Regulation collected from pathway and interaction resources:
- E2F4 (Transcription factor E2F4) regulates transcription of [this gene product] [HTRIdb; PMID 17531812]

Intercellular roles and location: cell surface, plasma membrane, receptor, transmembrane

Target: OR11L1
Identifier: Q8NGX0
Protein name: Olfactory receptor 11L1